Reaction: L-kynurenine [side 1] = L-kynurenine [side 2]
Mass and charge balanced. Transport between compartments.
Compounds:
- L-kynurenine (MNXM733142; chebi:57959), C10H12N2O3, charge 0, SMILES NC1=CC=CC=C1C(=O)C[C@H]([NH3+])C(=O)[O-]

The same reaction in each source database:
- BiGG: L Kynurenine C10H12N2O3 [model boundary] = L Kynurenine C10H12N2O3 [cytosol]
- BiGG: L Kynurenine C10H12N2O3 [model boundary] = L Kynurenine C10H12N2O3 [extracellular]
- BiGG: L Kynurenine C10H12N2O3 [cytosol] = L Kynurenine C10H12N2O3 [extracellular]
- VMH: L-kynurenine [extracellular] => L-kynurenine [periplasm]
- VMH: L-kynurenine [extracellular] => L-kynurenine [cytosol]

Names: DM Lkynr; Exchange of L-Kynurenine; Transport of L-Kynurenine

Source identifiers: BiGG DM_Lkynr_c, BiGG EX_Lkynr_e, BiGG LKYNRtr, VMH LKYNRtex, VMH LKYNRtr
MetaNetX MNXR155900
